Caption: Metabolic pathway of cholesterol conversion to coprostanol
Paper: Effect of Gut Microbiota on Blood Cholesterol: A Review on Mechanisms. Chuanling Deng, et al. Foods. 2023 Dec;12(23). PMC10706635, F4
Pathway figure: Effect of Gut Microbiota on Blood Cholesterol: A Review on Mechanisms
